Organism: Homo sapiens

Receptors in cell-cell communication lists:
TIE1 (Tyrosine-protein kinase receptor Tie-1): listed by CellTalkDB, EMBRACE (via LIANA), LIANA consensus, LRdb, NicheNet v2, OmniPath ligrecextra, Ramilowski 2015, iTALK; putative; PMID 32196115
CDH11 (Cadherin-11): listed by CellChatDB (via LIANA), CellChatDB v2, Cellinker (via LIANA), ConnectomeDB2025, LIANA consensus, NicheNet v2; ANGPTL signalling; secreted signaling; PMID 30049845, 28740178
CDH5 (Cadherin-5): listed by CellChatDB (via LIANA), CellChatDB v2, Cellinker (via LIANA), ConnectomeDB2025, LIANA consensus, NicheNet v2; ANGPTL signalling; secreted signaling; PMID 30049845, 21841165
SDC1 (Syndecan-1): listed by CellChatDB (via LIANA), CellChatDB v2, Cellinker (via LIANA), ConnectomeDB2025, LIANA consensus, NicheNet v2; ANGPTL signalling; secreted signaling; inferred from the human pair; PMID 29017031
SDC2 (Syndecan-2): listed by CellChatDB (via LIANA), CellChatDB v2, Cellinker (via LIANA), ConnectomeDB2025, LIANA consensus, NicheNet v2; ANGPTL signalling; secreted signaling; inferred from the human pair; PMID 29017031
SDC3 (Syndecan-3): listed by CellChatDB (via LIANA), CellChatDB v2, Cellinker (via LIANA), ConnectomeDB2025, LIANA consensus, NicheNet v2; ANGPTL signalling; secreted signaling; inferred from the human pair; PMID 29017031
SDC4 (Syndecan-4): listed by CellChatDB (via LIANA), CellChatDB v2, Cellinker (via LIANA), ConnectomeDB2025, LIANA consensus, NicheNet v2; ANGPTL signalling; secreted signaling; PMID 29017031
ITGA5+ITGB1: listed by CellChatDB (via LIANA), CellChatDB v2, Cellinker (via LIANA), LIANA consensus; ANGPTL signalling; secreted signaling; PMID 30049845
ITGAV+ITGB3: listed by CellChatDB (via LIANA), CellChatDB v2, Cellinker (via LIANA), LIANA consensus; ANGPTL signalling; secreted signaling; PMID 30049845
GPIHBP1 (Glycosylphosphatidylinositol-anchored high density lipoprotein-binding protein 1): listed by CellTalkDB, LIANA consensus, NicheNet v2; PMID 25809481
ITGA5 (Integrin alpha-5): listed by ConnectomeDB2025, NicheNet v2; PMID 21841165
ITGB1 (Integrin beta-1): listed by ConnectomeDB2025, NicheNet v2; PMID 20952587
TEK (Angiopoietin-1 receptor): listed by Kirouac 2010 (via LIANA), OmniPath ligrecextra
CLDN5 (Claudin-5): listed by ConnectomeDB2025; PMID 21841165
ITGAV (Integrin alpha-V): listed by NicheNet v2
ITGB3 (Integrin beta-3): listed by NicheNet v2
ITGB5 (Integrin beta-5): listed by ConnectomeDB2025; PMID 20952587
LEPR (Leptin receptor): listed by ConnectomeDB2025; inferred from the human pair; PMID 38147550
LPL (Lipoprotein lipase): listed by NicheNet v2
NRP2 (Neuropilin-2): listed by ConnectomeDB2025; PMID 31545295

Ligand: ANGPTL4
Protein name: Angiopoietin-related protein 4